Salb-GEM: Methionine Metabolism
Organism: Streptomyces albus J1074
17 reactions and 17 genes.
The model file names no subsystems; reactions are grouped by the subsystem or pathway that their identifiers have in BiGG, VMH, KEGG or MetaCyc, so a group may be only a fragment of its pathway.

reaction | equation | compartment | EC | gene rule | PMID
AHSERL2: O-acetylhomoserine (thiol)-lyase | O-Acetyl-L-homoserine + Hydrogen sulfide -> Acetate + H+ + L-Homocysteine | cytoplasm | 2.5.1.49 | XNR_2948 or XNR_4037 or XNR_5540 | -
AHCi: adenosylhomocysteinase | S-Adenosyl-L-homocysteine + H2O <-> Adenosine + L-Homocysteine | cytoplasm | 3.3.1.1 | XNR_1908 | -
CYSTS: cystathionine beta-synthase | L-Homocysteine + L-Serine <-> L-Cystathionine + H2O | cytoplasm | 4.2.1.22 | XNR_1784 or XNR_1985 | -
CYSTGL: cystathionine g-lyase | L-Cystathionine + H2O -> 2-Oxobutanoate + L-Cysteine + Ammonium | cytoplasm | 4.4.1.1 | XNR_2948 | -
METB1: cystathionine gamma-synthase | O-Acetyl-L-homoserine + L-Cysteine -> Acetate + L-Cystathionine + H+ | cytoplasm | 2.5.1.48 | XNR_2948 or XNR_4037 or XNR_5540 | -
CYSTL: cystathionine b-lyase | L-Cystathionine + H2O -> L-Homocysteine + Ammonium + Pyruvate | cytoplasm | 4.4.1.8 | XNR_3196 | -
HCYSMT: homocysteine S-methyltransferase | S-Adenosyl-L-methionine + L-Homocysteine -> S-Adenosyl-L-homocysteine + H+ + L-Methionine | cytoplasm | 2.1.1.10 | XNR_0699 | -
ARAT: RXN-14147 | 2-Oxoglutarate + L-Methionine <-> 4-(methylthio)-2-oxobutanoate + L-Glutamate | cytoplasm | 2.6.1.57 | XNR_1672 | -
METAT: methionine adenosyltransferase | ATP + H2O + L-Methionine -> S-Adenosyl-L-methionine + Phosphate + Diphosphate | cytoplasm | 2.5.1.6 | XNR_5375 | -
METS: methionine synthase | 5-Methyltetrahydrofolate + L-Homocysteine <-> H+ + L-Methionine + 5,6,7,8-Tetrahydrofolate | cytoplasm | 2.1.1.13 | XNR_5171 | -
MHPGLUT: 5-methyltetrahydropteroyltriglutamate-homocysteine S-methyltransferase | L-Homocysteine + 5-Methyltetrahydropteroyltri-L-glutamate -> Tetrahydropteroyltri-L-glutamate + L-Methionine | cytoplasm | 2.1.1.14 | XNR_0885 | -
SHSL1: O-succinylhomoserine lyase (L-cysteine) | L-Cysteine + O-Succinyl-L-homoserine -> L-Cystathionine + H+ + Succinate | cytoplasm | 2.5.1.48 | XNR_2948 or XNR_4037 or XNR_5540 | -
METSOXR1: L-methionine-S-oxide reductase | L-Methionine Sulfoxide + Reduced thioredoxin -> H2O + L-Methionine + Oxidized thioredoxin | cytoplasm | 1.8.4.5 | (XNR_5779 and XNR_5675) or (XNR_5779 and XNR_2995) or (XNR_5779 and XNR_1414) | -
METSOXR2: L-methionine-R-sulfoxide reductase | L-methionine-R-sulfoxide + Reduced thioredoxin -> H2O + L-Methionine + Oxidized thioredoxin | cytoplasm | 1.8.4.14 | (XNR_0743 and XNR_5675) or (XNR_0743 and XNR_2995) or (XNR_0743 and XNR_1414) | -
HSST: homoserine O-succinyltransferase | L-Homoserine + Succinyl-CoA <-> CoA + O-Succinyl-L-homoserine | cytoplasm | 2.3.1.46 | - | -
SHSL2: O-succinylhomoserine lyase (H2S) | Hydrogen sulfide + O-Succinyl-L-homoserine -> H+ + L-Homocysteine + Succinate | cytoplasm | 2.5.1.48 | XNR_2948 or XNR_4037 or XNR_5540 | -
SHSL4r: O-succinylhomoserine lyase (elimination) | H2O + O-Succinyl-L-homoserine -> 2-Oxobutanoate + H+ + Ammonium + Succinate | cytoplasm | 2.5.1.48 | XNR_2948 or XNR_4037 or XNR_5540 | -